Pathway figure: Action of ErbB receptor
Paper: EGF and TGF-β1 Effects on Thyroid Function. Gabriella Mincione, et al. J Thyroid Res. 2011;2011:431718. PMC3134325, Figure 1
Automatic matches of the figure's words to Homo sapiens gene names (unchecked): TGFA, EGF, GRB2

Caption: Mechanisms of action of ErbB receptor. In tumor cells, ErbB receptor tyrosine kinases are activated by autocrine or paracrine production of EGF family ligands. Autocrine ligand production results from the activation of G-protein coupled receptors (GPCRs) or frizzled (FZD) receptor which causes the metalloproteinases-mediated cleavage and release of pro-EGF-related ligands (ectodomain shedding). Binding of ligands to the extracellular domain of ErbB receptors leads to receptor dimerization, autophosphorylation, and activation of several downstream signalling pathways. In particular, tyrosine-phosphorylated ErbB receptors bind the adaptor proteins Shc and Grb2 leading to Sos recruitment and Ras/MAPK pathway activation. The PI3K/Akt pathway is stimulated through recruitment of the p85 adaptor subunit of PI3K to the receptor.
